Kinetic measurements of one enzymatic reaction
Homo sapiens:
  - forward direction; rate law Michaelis-Menten; recombinant; Km(Leukotriene C4) 1e-07 M, Vmax 1.694e-17 mol/s
Rattus norvegicus: enzyme, Slco1a1 (P46720). Source: Identification of glutathione as a driving force and leukotriene C4 as a substrate for oatp1, the hepatic sinusoidal organic solute transporter (PMID 9632674).
  - forward direction; tissue liver; rate law Michaelis-Menten; recombinant; pH 7.5, 25 °C; Vmax 1.111e-17 ± 9.722e-18 mol/s, concentration(Leukotriene C4) 1e-08 to 5e-07 M, Km(Leukotriene C4) 2.7e-07 ± 6e-08 M

Reaction: Leukotriene C4 <-> Leukotriene C4 (SABIO-RK)